Two Ca2+-mediated signaling pathways that have been shown to modulate muscle phenotype
Impaired calcium calmodulin kinase signaling and muscle adaptation response in the absence of calpain 3. I. Kramerova, et al. Hum Mol Genet. 2012 Jul 15;21(14):3193-3204. PMC3491917, F1

Schematic representation of two Ca2+-mediated signaling pathways that have been shown to modulate muscle phenotype. One pathway (blue) is Cn-NFAT, whereas the second (pink) is CaMK—both are activated by CaM binding. Cn phosphatase acts on NFAT transcription factors, which activate transcription when dephosphorylated. CaMKs act on class II HDACs, which are transcriptional repressors when in the non-phosphorylated state. Phosphorylated HDACs bind adaptor proteins of the14-3-3 family, translocating them out of the nucleus, which releases repression of MEF2-regulated transcription.
